Recent clinical findings on the role of kinase inhibitors in COVID-19 management
Recent clinical findings on the role of kinase inhibitors in COVID-19 management. Zahra Malekinejad, et al. Life Sci. 2022 Oct 1;306:120809-120809. PMC9278000, F1

The role of the JAK/STAT pathway in COVID-19 hyperinflammatory response. The SARS-CoV-2 induces a cytokine storm. IL-6 binds to the soluble or membrane-bound receptor, forming a complex with ubiquitously expressed gp130 protein. The intracellular domain of gp130 activates JAK/STAT and downstream signaling pathways that promote the expression of pro-inflammatory genes involved in inflammation and tissue damage. Antagonists of IL-6 (tocilizumab, sarilumab, and siltuximab) antagonize ligand-receptor engagement and prevent IL-6 mediated signaling. sgp130Fc is an exclusive inhibitor of IL-6 trans-signaling. Baricitinib, Tofacitinib, and Ruxolitinib inhibit activation of JAKs and prevent activation of immune cells and inflammatory reactions.
